Organism: Rattus norvegicus (Rat)

Sub-pathway: acetoacetate from (S)-3-hydroxy-3-methylglutaryl-CoA
Step 1 of 1: Hydroxymethylglutaryl-CoA lyase, mitochondrial, gene Hmgcl, UniProt P97519, EC 4.1.3.4
  (3S)-3-hydroxy-3-methylglutaryl-CoA = acetoacetate + acetyl-CoA [RHEA:24404]
  Location: Mitochondrion matrix. Peroxisome
Step 1 of 1: 3-hydroxy-3-methylglutaryl-CoA lyase, cytoplasmic, gene Hmgcll1, UniProt D4A5C3, EC 4.1.3.4
  (3S)-3-hydroxy-3-methylglutaryl-CoA = acetoacetate + acetyl-CoA [RHEA:24404]
  Cofactors: a divalent metal cation
  Location: Cytoplasm, cytosol. Endoplasmic reticulum membrane; Peripheral membrane protein
  Function: Non-mitochondrial 3-hydroxy-3-methylglutaryl-CoA lyase that catalyzes a cation-dependent cleavage of (S)-3-hydroxy-3-methylglutaryl-CoA into acetyl-CoA and acetoacetate, a key step in ketogenesis, the products of which support energy production in nonhepatic animal tissues.

Pathway: (S)-3-hydroxy-3-methylglutaryl-CoA degradation (metabolic intermediate metabolism) in Rattus norvegicus (Rat).
